One subsystem of Escherichia_coli_MG1655_HMOs (BioModels MODEL2405300001), a genome-scale metabolic model of Escherichia coli: 7 reactions and 10 genes.
The model assigns no subsystems; reactions are grouped by the KEGG pathway of their KEGG reaction, so a group may be only a fragment of its pathway.

- L-Glutamine + H2O => L-Glutamate + Ammonium in the cytosol. Glutaminase (EC 1.4.1.13, 1.4.7.1, 3.5.1.2, 3.5.1.38, 4.3.3.6, 6.3.4.2, 6.3.5.2, 6.3.5.4, 6.3.5.5), encoded by NP_415018.1 or NP_416041.1 or NP_416326.1. Rhea 15889, 15890; KEGG R00256; MetaNetX MNXR100030.
- L-Glutamate + H2O + Nicotinamide adenine dinucleotide <=> 2-Oxoglutarate + H+ + Nicotinamide adenine dinucleotide - reduced + Ammonium in the cytosol. Glutamate dehydrogenase  NAD (EC 1.4.1.2, 1.4.1.3, 1.4.1.4), encoded by NP_416275.1. Rhea 15133, 15134; KEGG R00243; MetaNetX MNXR100085.
- L-Glutamate + H2O + Nicotinamide adenine dinucleotide phosphate <=> 2-Oxoglutarate + H+ + Nicotinamide adenine dinucleotide phosphate - reduced + Ammonium in the cytosol. Glutamate dehydrogenase (NADP) (EC 1.4.1.13, 1.4.1.3, 1.4.1.4), encoded by NP_416275.1 or (NP_417679.2 and NP_417680.1). Rhea 11612, 11613; KEGG R00248; MetaNetX MNXR100086.
- D-Glutamate <=> L-Glutamate in the cytosol. Glutamate racemase (EC 5.1.1.3), encoded by NP_418402.2. Rhea 12813, 12814; KEGG R00260; MetaNetX MNXR100288.
- L-Glutamine + H2O => L-Glutamate + Ammonium in the periplasm. Glutaminase (EC 1.4.1.13, 1.4.7.1, 3.5.1.2, 3.5.1.38, 4.3.3.6, 6.3.4.2, 6.3.5.2, 6.3.5.4, 6.3.5.5), encoded by NP_417432.1. Rhea 15889, 15890; KEGG R00256; MetaNetX MNXR100030.
- L-Alanine + ATP + UDP-N-acetylmuramate => ADP + H+ + Phosphate + UDP-N-acetylmuramoyl-L-alanine in the cytosol. UDP-N-acetylmuramoyl-L-alanine synthetase (EC 6.3.2.8), encoded by NP_414633.1. Rhea 23372, 23373; KEGG R03193; MetaNetX MNXR141024.
- ATP + D-Glutamate + UDP-N-acetylmuramoyl-L-alanine => ADP + H+ + Phosphate + UDP-N-acetylmuramoyl-L-alanyl-D-glutamate in the cytosol. UDP-N-acetylmuramoyl-L-alanyl-D-glutamate synthetase (EC 6.3.2.9), encoded by NP_414630.1. Rhea 16429, 16430; KEGG R02783; MetaNetX MNXR105038.

Genes: NP_416275.1, NP_417679.2, NP_417680.1, NP_415018.1, NP_416041.1, NP_416326.1, NP_417432.1, NP_418402.2, NP_414630.1, NP_414633.1

Subsystem: D-Glutamine and D-glutamate metabolism